Tlcd1: innate immunity interactions
Curated in InnateDB. Organism: Mus musculus.

- Stat4 interacts with Tlcd1 (transcriptional regulation; Tlcd1 dna). chromatin immunoprecipitation array, CD4-positive helper T cell, PMID 19710469